Reaction: UDP + Thiomethyl-sulphoxide-acetaminophen-glucuronide = UDP-alpha-D-glucuronate + Thiomethyl-sulphoxide-conjugate-acetaminophen
Mass and charge balanced.

The same reaction in each source database:
- BiGG: H+ + UDP C9H11N2O12P2 + Thiomethyl-sulphoxide-acetaminophen-glucuronide = UDP-D-glucuronate + Thiomethyl-sulphoxide-conjugate-acetaminophen
- VMH: UDP-D-glucuronate + thiomethyl-sulphoxide-conjugate-acetaminophen => h + UDP + thiomethyl-sulphoxide-acetaminophen-glucuronide

Names: Glucuronidation of thiomethyl-sulphoxide-conjugate of acetaminophen in hepatocytes

Source identifiers: BiGG TSACMGLUChr, VMH TSACMGLUChr
MetaNetX MNXR163113
